Pathway: L-threonine degradation via propanoate pathway
Organism: Yersinia enterocolitica serotype O:8 / biotype 1B (strain NCTC 13174 / 8081)

Class: Amino-acid degradation

Sub-pathway: propanoate from L-threonine
Step 4 of 4: Propionate kinase, gene tdcD (YE0338), UniProt A1JIM9, EC 2.7.2.15
  propanoate + ATP = propanoyl phosphate + ADP [RHEA:23148]
  Cofactors: Mg(2+)
  Function: Catalyzes the conversion of propionyl phosphate and ADP to propionate and ATP.
  Evidence for the pathway: by sequence model
